# NADPH-dependent curcumin reductase
KEGG ortholog K23256
Symbol: curA
EC: 1.3.1.-

[Functional classification]
KEGG Orthology (KO) > Not Included in Pathway or Brite > Unclassified: metabolism > Enzymes with EC numbers

[Genes in model organisms]
Escherichia coli K-12 MG1655: curA
Pseudomonas aeruginosa PAO1: PA2197

[Cross-references]
COG: COG2130

[References]
Hassaninasab A et al. Discovery of the curcumin metabolic pathway involving a unique enzyme in an intestinal microorganism. Proc Natl Acad Sci U S A 108:6615-20 (2011) PMID:21467222
